Caption: Proposed diagnostic algorithm for patients with suspected Niemann-Pick type C disease.Although clinically heterogeneous, several ‘red flag’ signs and symptoms exist, which should alert clinicians towards suspecting and investigating for the presence of the disorder. The differential diagnosis is often broad and includes other lysosomal storage disorders that also need to be considered early on. In any case, there should be a low threshold in referring suspected cases to specialist clinics. Genetic and biomarker analysis can be performed early on in the diagnostic pathway, provided these tests are available to the clinician. Positive biomarker results should prompt NPC1 and NPC2 gene testing. Identification of two known pathogenic mutations (one on each allele) via sequencing confirms the diagnosis, while studies looking for exon or whole gene deletions might also prove diagnostic in a few cases. In clinically suspicious cases of inconclusive genotype, other lysosomal storage disorders should be excluded and other tests (such as filipin staining or advanced genotypic studies) might be considered.+/-, test might need to be considered; CGH, comparative genomic hybridization; DNA, deoxyribonucleic acid; GD, Gaucher disease; MLPA, multiplex ligation-dependent probe amplification; mRNA, messenger ribonucleic acid; NP-A, Niemann-Pick type A; NP-B, Niemann-Pick type B; NP-C, Niemann-Pick type C.
Paper: Diagnostic workup and management of patients with suspected Niemann-Pick type C disease. Apostolos Papandreou, et al. Ther Adv Neurol Disord. 2016 May;9(3):216-229. PMC4811014, F1
Pathway figure: Diagnostic workup and management of patients with suspected Niemann-Pick type C disease
